Compound: Camellidin I
KEGG compound C08933

Properties
  Formula: C55H86O25
  Exact mass: 1146.5458
  Mol weight: 1147.25

Classification
  Phytochemical compounds > Terpenoids > Triterpenoids (C30) > Others
  Glycosides > O-glycosides > Saponins > Triterpenoid

Cross-references
  CAS: 96827-22-4
  PubChem: 11125
  KNApSAcK: C00003507
  NIKKAJI: J2.767.407K
